EC 1.13.11.43: lignostilbene alphabeta-dioxygenase (BRENDA)
Class: Oxidoreductases > Acting on single donors with incorporation of molecular oxygen (oxygenases) > With incorporation of two atoms of oxygen
Synonyms: lignostilbenedioxygenase II, LSD

Protein in Sphingomonas paucimobilis: four isoenzymes [Makoto 2001, Kamoda 1997, Kamoda 1995, Kamoda 1993, Kamoda 1991]; formerly Pseudomonas sp.; four isoenzymes [Kamoda 1989]; studied in [Kamoda 2003, Han 2003, Kamoda 2005]
Natural substrates and products in Sphingomonas paucimobilis: stilbene + O2 -> ? (reaction in bacterial lignin degradation, responsible for degradation of a diarylpropane-type structure in lignin) [Kamoda 1989]
Substrates and products in Sphingomonas paucimobilis: 1,2-bis(4'-hydroxy-3'-methoxyphenyl)ethylene + O2 -> vanillin [Kamoda 1997, Kamoda 1995, Kamoda 1991, Kamoda 2005]; 4,2'-dihydroxy-3,3'-dimethoxy-5'-(2''-carboxyvinyl)stilbene + O2 -> ? [Kamoda 1997, Kamoda 2005]; 1,2-bis(4'-hydroxy-3'-methoxyphenyl)ethylene + O2 -> vanillin (best activity with isozyme I) [Kamoda 1993]; 4,2'-dihydroxy-3,3'-dimethoxy-5'-(2''-carboxyvinyl)stilbene + O2 -> ? (best activity with isozyme III) [Kamoda 1993]; catalyzes oxidative cleavage of the interphenyl double bond in the synthetic substrate and lignin-derived stilbenes, poor substrates are 5-(2'-(4''-hydroxy-3''-methoxy-phenyl)-vinyl)ferulic acid, 4-hydroxy-3-methoxystyrene, isoeugenol [Kamoda 1993, Kamoda 1989]; trans-4-hydroxystilbene + O2 -> ? (best activity with isozyme I) [Kamoda 1993]; 1,2-bis(4'-hydroxy-3'-methoxyphenyl)ethylene + O2 -> vanillin (stilbene-type intermediate of diarylpropane-type lignin model compound) [Kamoda 1989]; trans-4-hydroxystilbene + O2 -> ? (oxidation at 29% the rate of 1,2-bis(4'-hydroxy-3'-methoxyphenyl)ethylene oxidation) [Kamoda 1989]; substrates require a 4-hydroxyl group and trans structure [Kamoda 2003]; trans-4-hydroxy-3-methoxystilbene + O2 -> ? [Kamoda 2003]; trans-4-hydroxystilbene + O2 -> ? [Kamoda 2003, Han 2003]
Metals and ions in Sphingomonas paucimobilis: Fe (1 g-atom per mol enzyme) [Kamoda 1989]
Activators (+) in Sphingomonas paucimobilis: methanol (12fold activity increase by 30% methanol) [Makoto 2001]
Inhibitors (-) in Sphingomonas paucimobilis: not inhibitory: 3-methoxyaniline, 4-hydroxybenzaldehyde [Han 2003]; N-(4-hydroxybenzyl)-3-methoxyaniline (50% inhibition at 0.0001 mM) [Han 2003]; N-(4-hydroxybenzylidene)-3-methoxyaniline (50% inhibition at 0.0003 mM) [Han 2003]
Ki in Sphingomonas paucimobilis: 0.005 mM for N-(4-hydroxybenzylidene)-3-methoxyaniline (pH 8.5, 30°C) [Han 2003]
KM in Sphingomonas paucimobilis: 0.0033 mM for 4,2'-dihydroxy-3,3'-dimethoxy-5'-(2''-carboxyvinyl)stilbene (isozyme IV) [Kamoda 1997]; 0.0042 mM for 1,2-bis(4'-hydroxy-3'-methoxyphenyl)ethylene (isozyme IV) [Kamoda 1997]; 0.011 mM for 1,2-bis(4'-hydroxy-3'-methoxyphenyl)ethylene (isozyme I) [Kamoda 1989]; 0.11 mM for O2 (isozyme I) [Kamoda 1989]; 0.0083 mM for 4-hydroxystilbene (pH 8.5, 30°C) [Han 2003]
Specific activity in Sphingomonas paucimobilis: 0.0021 µmol/min/mg (at 30°C, in 50 mM Tris-HCl at pH 8.5, using 4,2'-dihydroxy-3,3'-dimethoxy-5'-(2''-carboxyvinyl)stilbene as substrate) [Kamoda 2005]; 0.0024 µmol/min/mg (at 30°C, in 50 mM Tris-HCl at pH 8.5, using 1,2-bis(4'-hydroxy-3'-methoxyphenyl)ethylene as substrate) [Kamoda 2005]
Localisation in Sphingomonas paucimobilis: cytoplasm [Kamoda 1989]; soluble [Kamoda 2003]
Subunits in Sphingomonas paucimobilis: homodimer (gamma2, 2 * 52000, SDS-PAGE, isozyme IV) [Kamoda 1997]; heterodimer (alpha, beta, 1 * 52000 + 1 * 52000, SDS-PAGE, isozyme II) [Kamoda 1993]; homodimer (beta2, 2 * 52000, SDS-PAGE, isozyme III) [Kamoda 1993]; homodimer (alpha2, 2 * 52000, SDS-PAGE, isozyme I) [Kamoda 1989]; heterodimer [Kamoda 2005]
Molecular weight in Sphingomonas paucimobilis: 52000 Da (gamma2, 2 * 52000, SDS-PAGE, isozyme IV) [Kamoda 1997]; 94000 Da (gel filtration) [Kamoda 1997]; 110000 Da (amino acid analysis, isozyme III) [Kamoda 1995]; 52000 Da (alpha, beta, 1 * 52000 + 1 * 52000, SDS-PAGE, isozyme II) [Kamoda 1993]; 52000 Da (beta2, 2 * 52000, SDS-PAGE, isozyme III) [Kamoda 1993]; 94000 Da (gel filtration, isozyme I, II, III) [Kamoda 1993, Kamoda 1989]; 52000 Da (alpha2, 2 * 52000, SDS-PAGE, isozyme I) [Kamoda 1989]
pH optimum in Sphingomonas paucimobilis: 8.5 (isozyme I) [Makoto 2001, Kamoda 1989]
Temperature optimum in Sphingomonas paucimobilis: 50 °C (isozyme I) [Makoto 2001]
Thermal stability in Sphingomonas paucimobilis: 30 °C (stable, isozyme I) [Makoto 2001]; 30 °C (after 3 h, 100% activity retained, isozyme 1) [Kamoda 1989]
Storage in Sphingomonas paucimobilis: 4°C, one week, 70% activity, isozyme I [Kamoda 1989]
Organic solvents in Sphingomonas paucimobilis: Methanol (stable in 10% methanol, isozyme I) [Makoto 2001]
Cloning in Sphingomonas paucimobilis: isozyme III, expressed in Escherichia coli MV1184, 10fold activity of native enzyme [Kamoda 1995]; isozyme I, expressed in Escherichia coli JM109, lower activity towards 1,2-bis(4'-hydroxy-3'-methoxyphenyl)ethylene than native enzyme [Kamoda 1991]; expressed in Escherichia coli [Kamoda 2005]
Purification in Sphingomonas paucimobilis: isozyme IV [Kamoda 1997]; cloned isozyme III [Kamoda 1995]; isozymes I, II and III [Kamoda 1993]; major isozyme I, 4 isozymes by ion-exchange chromatography [Kamoda 1989]; QAE anion exchange column chromatography, Butyl Toyopearl 650M column chromatography, and DEAE Toyopearl 650C column chromatography [Kamoda 2005]
Names used in Sphingomonas paucimobilis: lignostilbenedioxygenase II [Kamoda 2005]; LSD [Kamoda 2005]

Protein in Sphingomonas paucimobilis TMY 1009: four isoenzymes [Makoto 2001, Kamoda 1997, Kamoda 1995, Kamoda 1993, Kamoda 1991, Kamoda 1989]
Natural substrates and products in Sphingomonas paucimobilis TMY 1009: stilbene + O2 -> ? (reaction in bacterial lignin degradation, responsible for degradation of a diarylpropane-type structure in lignin) [Kamoda 1989]
Substrates and products in Sphingomonas paucimobilis TMY 1009: 1,2-bis(4'-hydroxy-3'-methoxyphenyl)ethylene + O2 -> vanillin [Kamoda 1997, Kamoda 1995, Kamoda 1991]; 4,2'-dihydroxy-3,3'-dimethoxy-5'-(2''-carboxyvinyl)stilbene + O2 -> ? [Kamoda 1997]; 1,2-bis(4'-hydroxy-3'-methoxyphenyl)ethylene + O2 -> vanillin (best activity with isozyme I) [Kamoda 1993]; 4,2'-dihydroxy-3,3'-dimethoxy-5'-(2''-carboxyvinyl)stilbene + O2 -> ? (best activity with isozyme III) [Kamoda 1993]; catalyzes oxidative cleavage of the interphenyl double bond in the synthetic substrate and lignin-derived stilbenes, poor substrates are 5-(2'-(4''-hydroxy-3''-methoxy-phenyl)-vinyl)ferulic acid, 4-hydroxy-3-methoxystyrene, isoeugenol [Kamoda 1993, Kamoda 1989]; trans-4-hydroxystilbene + O2 -> ? (best activity with isozyme I) [Kamoda 1993]; 1,2-bis(4'-hydroxy-3'-methoxyphenyl)ethylene + O2 -> vanillin (stilbene-type intermediate of diarylpropane-type lignin model compound) [Kamoda 1989]; trans-4-hydroxystilbene + O2 -> ? (oxidation at 29% the rate of 1,2-bis(4'-hydroxy-3'-methoxyphenyl)ethylene oxidation) [Kamoda 1989]

Protein in Sphingomonas paucimobilis TMY1009: studied in [Kamoda 2003, Kamoda 2005]
Substrates and products in Sphingomonas paucimobilis TMY1009: substrates require a 4-hydroxyl group and trans structure [Kamoda 2003]; trans-4-hydroxy-3-methoxystilbene + O2 -> ? [Kamoda 2003]; trans-4-hydroxystilbene + O2 -> ? [Kamoda 2003]; 1,2-bis(4'-hydroxy-3'-methoxyphenyl)ethylene + O2 -> vanillin [Kamoda 2005]; 4,2'-dihydroxy-3,3'-dimethoxy-5'-(2''-carboxyvinyl)stilbene + O2 -> ? [Kamoda 2005]

References:
[Makoto 2001] Makoto, N.; Kamoda, S.; Saburi, Y. Reactivity and stability of lignostilbene-alpha,beta-dioxygenase-I in various pHs, temperatures, and in aqueous organic solvents (2001), J. Microbiol. Biotechnol., 11, 884-886.
[Kamoda 1997] Kamoda, S.; Terada, T.; Saburi, Y. Purification and some properties of lignostilbene-alpha,beta-dioxygenase isoenzyme IV from Pseudomonas paucimobilis TMY1009 (1997), Biosci. Biotechnol. Biochem., 61, 1575-1576.
[Kamoda 1995] Kamoda, S.; Saburi, Y. Cloning of a lignostilbene-alpha,beta-dioxygenase isoenzyme gene from Pseudomonas paucimobilis TMY1009 (1995), Biosci. Biotechnol. Biochem., 59, 1866-1868.
[Kamoda 1993] Kamoda, S.; Saburi, Y. Structural and enzymic comparison of lignostilbene-alpha,beta-dioxygenase isozymes, I, II, and III, from Pseudomonas paucimobilis TMY1009 (1993), Biosci. Biotechnol. Biochem., 57, 931-934.
[Kamoda 1991] Kamoda, S.; Samejima, M. Cloning of a lignostilbene-alpha,beta-dioxygenase gene from Pseudomonas paucimobilis TMY1009 (1991), Agric. Biol. Chem., 55, 1411-1412.
[Kamoda 1989] Kamoda, S.; Habu, N.; Samejima, M.; Yoshimoto, T. Purification and some properties of lignostilbene-alpha,beta-dioxygenase responsible for the Calpha-Cbeta cleavage of a diarylpropane type lignin model compound from Pseudomonas sp. TMY1009 (1989), Agric. Biol. Chem., 53, 2757-2761.
[Kamoda 2003] Kamoda, S.; Terada, T.; Saburi, Y. A common structure of substrate shared by lignostilbenedioxygenase isozymes from Sphingomonas paucimobilis TMY1009 (2003), Biosci. Biotechnol. Biochem., 67, 1394-1396.
[Han 2003] Han, S.Y.; Inoue, H.; Terada, T.; Kamoda, S.; Saburi, Y.; Sekimata, K.; Saito, T.; Kobayashi, M.; Shinozaki, K.; Yoshida, S.; Asami, T. N-benzylideneaniline and N-benzylaniline are potent inhibitors of lignostilbene-alpha,beta-dioxygenase, a key enzyme in oxidative cleavage of the central double bond of lignostilbene (2003), J. Enzyme Inhib. Med. Chem., 18, 279-283.
[Kamoda 2005] Kamoda, S.; Terada, T.; Saburi, Y. Production of heterogeneous dimer lignostilbenedioxygenase II from lsdA and lsdB in Escherichia coli cells (2005), Biosci. Biotechnol. Biochem., 69, 635-637.